Protein: Fbxw8 (F-box and WD-40 domain protein 8)
Species: Mus musculus
Database: PhosphoSitePlus regulatory sites
Protein type: Cell development/differentiation; UBIQUITIN LIGASE; Ubiquitin conjugating system; Ubiquitin ligase
UniProt: Q8BIA4

Modified sites with a known effect (1):
- S86 phosphorylation: DTSSRSRsPPDRDAT | function: protein stabilization; intracellular localization | PMID 23142081
